Reaction: 2-iminoacetate + H2O = glyoxylate + NH4(+)
Mass and charge balanced.
Compounds:
- 2-iminoacetate (MNXM1984; chebi:77846), C2H3NO2, charge 0, SMILES [NH2+]=CC(=O)[O-]
- H2O (WATER; mnx:WATER), H2O, charge 0, SMILES [H]O[H]
- glyoxylate (MNXM69; chebi:36655), C2HO3, charge -1, SMILES O=CC(=O)[O-]
- NH4(+) (MNXM729302; chebi:28938), H4N, charge 1, SMILES [H][N+]([H])([H])[H]

The same reaction in each source database:
- BiGG: Glyoxylate + Ammonium = Dehydroglycine + H+ + H2O H2O
- KEGG: Iminoglycine + H2O <=> Glyoxylate + Ammonia
- MetaCyc: H+ + 2-iminoacetate + H2O => glyoxylate + ammonium
- Rhea: 2-iminoacetate + H2O = glyoxylate + NH4(+)
- ModelSEED: H2O + Iminoglycine = NH3 + Glyoxalate
- ModelSEED: H2O + Iminoglycine = Glyoxalate + NH4+

Names: Dehydroglycine Hydratase; RXN-13329.c; glycine oxidase
EC numbers: 1.4.3.19 (glycine oxidase)
Source identifiers: BiGG DHGLYH, KEGG R10245, MetaCyc RXN-13329, Rhea 33347, ModelSEED rxn23589, ModelSEED rxn47442
MetaNetX MNXR113603
